# Kynurenine formamidase (BNA7, UniProt Q04066)

Organism: Saccharomyces cerevisiae S288C
EC: 3.5.1.9

## Function
Catalyzes the hydrolysis of N-formyl-L-kynurenine to L-kynurenine, the second step in the kynurenine pathway of tryptophan degradation. Kynurenine may be further oxidized to nicotinic acid, NAD(H) and NADP(H). Required for elimination of toxic metabolites.

## Reactions catalysed
N'-Formylkynurenine + Water => Formic acid + Hydrogen Ion + L-Kynurenine